[mycofactocin precursor peptide] peptidase
Rhea reaction RHEA:65504

Enzyme classification: EC 3.4.14.14, [mycofactocin precursor peptide] peptidase
Equation: [mycofactocin precursor peptide]-C-terminal glycyl-N-{5-[(4-hydroxyphenyl)methyl]-4,4-dimethyl-2-oxopyrrolidin-3-yl}acetamide + H2O = [mycofactocin precursor peptide]-C-terminal glycine + 3-amino-5-[(4-hydroxyphenyl)methyl]-4,4-dimethyl-2-pyrrolidin-2-one
Participants:
- [mycofactocin precursor peptide]-C-terminal glycyl-N-{5-[(4-hydroxyphenyl)methyl]-4,4-dimethyl-2-oxopyrrolidin-3-yl}acetamide: GENERIC:16818; reactive part C-terminal glycyl-N-{5-[(4-hydroxyphenyl)methyl]-4,4-dimethyl-2-oxopyrrolidin-3-yl}acetamide residue (CHEBI:156518)
- H2O [water]: CHEBI:15377; formula H2O, charge 0; SMILES O
- [mycofactocin precursor peptide]-C-terminal glycine: GENERIC:16819; reactive part C-terminal glycine residue (CHEBI:83148)
- 3-amino-5-[(4-hydroxyphenyl)methyl]-4,4-dimethyl-2-pyrrolidin-2-one [3-amino-5-[(4-hydroxyphenyl)methyl]-4,4-dimethylpyrrolidin-2-one(1+)]: CHEBI:150863; formula C13H19N2O2, charge 1; SMILES CC1(C)C(Cc2ccc(O)cc2)NC(=O)C1[NH3+]
Reaction SMILES (left to right): *NCC(=O)NC1C(=O)NC(CC2=CC=C(O)C=C2)C1(C)C.[H]O[H]>>*NCC(=O)[O-].CC1(C)C(CC2=CC=C(O)C=C2)NC(=O)C1[NH3+]
Status: approved, chemically balanced.
Cross-references: MetaCyc RXN-21240; KEGG R12801

Enzymes curated in Swiss-Prot (4 proteins, 4 organisms):
- Mycobacterium ulcerans (strain Agy99): mftE, Mycofactocin precursor peptide peptidase (A0PM51; experimental; PMID:30183269)
- Mycolicibacterium smegmatis (strain ATCC 700084 / mc(2)155) (Mycobacterium smegmatis): mftE, Mycofactocin precursor peptide peptidase (A0QSC0; experimental; PMID:30183269)
- Mycobacterium tuberculosis (strain ATCC 25618 / H37Rv): mftE, Mycofactocin precursor peptide peptidase (P9WP59; by similarity)
- Mycobacterium tuberculosis (strain CDC 1551 / Oshkosh): mftE, Mycofactocin precursor peptide peptidase (P9WP58; by similarity)

Literature: PMID:28077628, PMID:30183269
